MNXR206463: reaction in the MetaNetX namespace

Reaction: PMF [side 1] + pitavastatin-glucuronide [side 1] = PMF [side 2] + pitavastatin-glucuronide [side 2]
Mass and charge balanced. Transport between compartments.
Compounds:
- PMF (MNXM01; mnx:PMF), H, charge 1, SMILES [H+]
- pitavastatin-glucuronide (MNXM1583020; vmhM:ptvstgluc), C62H62CaF2N2O20, charge 0, SMILES O=C(CC(O)CC(O)/C=C/C1=C(C2=CC=C(F)C=C2)C2=CC=CC=C2N=C1C1CC1)OC1OC(C(=O)[O-])C(O)C(O)C1O.O=C(CC(O)CC(O)/C=C/C1=C(C2=CC=C(F)C=C2)C2=CC=CC=C2N=C1C1CC1)OC1OC(C(=O)[O-])C(O)C(O)C1O.[Ca+2]

The same reaction in each source database:
- VMH PTVSTGLUCt2: h [extracellular] + pitavastatin-glucuronide [extracellular] => h [cytosol] + pitavastatin-glucuronide [cytosol]
- VMH PTVSTGLUCt2pp: h [periplasm] + pitavastatin-glucuronide [periplasm] => h [cytosol] + pitavastatin-glucuronide [cytosol]
